# yhhW

Organism: Escherichia coli K-12 MG1655
Source: RegulonDB 14.5
Location: 3578950-3579645, reverse strand
Promoter sequences: the transcription start is the capital letter

Genes in order:
1. yhhW (b3439): quercetin 2,3-dioxygenase

Transcription units:
- yhhW; activated by YhaJ. Weak evidence.
